Regulon: appY regulon
Species: Escherichia coli str. K-12 substr. MG1655
Database: Abasy Atlas
Regulator gene: b0564, DNA-binding transcriptional activator AppY

Activated targets (10):
- hyaB (b0973), hydrogenase 1, large subunit: strong evidence
- hyaC (b0974), hydrogenase 1, b-type cytochrome subunit: strong evidence
- hyaA (b0972), hydrogenase 1, small subunit: strong evidence
- hyaF (b0977), protein involved in nickel incorporation into hydrogenase 1 proteins: strong evidence
- hyaD (b0975), protein involved in processing of HyaA and HyaB proteins: strong evidence
- appX (b4592), small outer membrane protein: strong evidence
- hyaE (b0976), protein involved in quality control of HyaA: strong evidence
- appC (b0978), cytochrome bd-II terminal oxidase subunit I: strong evidence
- appB (b0979), cytochrome bd-II terminal oxidase subunit II: strong evidence
- appA (b0980), AppA: strong evidence
